ZBTB38: pathway-derived functional interactions
Reactome functional interaction network. Organism: Homo sapiens.

ZBTB38 is acted on by [expression control] EP300.